POLR1D (polymerase (RNA) I polypeptide D, 16kDa)
Signalling relations curated in SPIKE. Organism: Homo sapiens.

Member of: RNA Polymerase I (complex); RNA Polymerase I Holoenzyme (Human) (complex)
Interacts with: NFKBIB (Y2H) [PMID 14743216, 17145710]; POLR1C (IP) [PMID 16189514]; RPS14 (IP) [PMID 16713569]; MAGEA11 (IP) [PMID 16189514]